Caption: Replication-coupled chromatin assembly. (A). Posttranslational modification of newly synthesized histones H3-H4 for their deposition on nascent DNA by chromatin assembly factors. Newly synthesized histone (H3-H4) dimer is chaperoned by Asf1. Rtt109 binds Asf1 and acetylates histone H3-K56 (H3-Ac). Rtt101/Mms1/Mms22 then ubiquitinates H3-K121, -K122, and -K125 (H3-Ub). H3-Ac and H3-Ub facilitate the handover of (H3-H4) dimer from Asf1 to CAF-1 and Rtt106 chromatin assembly factors. (B) Deposition of newly synthesized and parental histones H3-H4 on daughter strands at the DNA replication fork. Left, newly synthesized histones H3-H4 marked by H3-Ac and H3-Ub (green circles) are deposited by CAF-1 or Rtt106 to both leading and lagging strands. Right, parental histone (H3-H4)2 tetramers (red circles) are transferred to the leading strand via the Polε pathway, and to the lagging strand through the MCM-Ctf4-Polα axis and PCNA-Polδ axis. Replisome components CMG, Polα, Polδ, Polε, Ctf4, PCNA, and FACT are shown. See the text for more descriptions
Paper: Parental Histone Recycling During Chromatin Replication. Xin Bi, et al. Biomolecules. 2026 Jan;16(1). PMC12839341, F2
Pathway figure: Replication-coupled chromatin assembly
